FoxO signaling pathway
Signed signalling graph, receptors to effectors. Organism: Homo sapiens.
Genes (126): AGAP2, AKT1, AKT2, AKT3, ARAF, ATG12, ATM, BCL2L11, BCL6, BNIP3, BRAF, C8orf44-SGK3, CAT, CCNB1, CCNB2, CCNB3, CCND1, CCND2, CCNG2, CDK2, CDKN1A, CDKN1B, CDKN2B, CDKN2D, CHUK, CSNK1E, EGF, EGFR, FASLG, FBXO25, FBXO32, FOXO1, FOXO3, FOXO4, FOXO6, G6PC1, G6PC2, G6PC3, GABARAP, GABARAPL1, GABARAPL2, GADD45A, GADD45B, GADD45G, GRB2, GRM1, HOMER1, HOMER2, HOMER3, HRAS, IGF1, IGF1R, IKBKB, IL10, IL6, IL7R, INS, INSR, IRS1, IRS2, IRS4, KLF2, KRAS, MAP2K1, MAP2K2, MAPK1, MAPK10, MAPK11, MAPK12, MAPK13, MAPK14, MAPK3, MAPK8, MAPK9, NLK, NRAS, PCK1, PCK2, PDPK1, PIK3CA, PIK3CB, PIK3CD, PIK3CG, PIK3R1, PIK3R2, PIK3R3, PIK3R5, PLK1, PLK2, PLK3, PLK4, PRKAA1, PRKAA2, PRKAB1, PRKAB2, PRKAG1, PRKAG2, PRKAG3, PRMT1, PTEN, RAF1, RAG1, RAG2, RBL2, S1PR1, S1PR4, SETD7, SGK1, SGK2, SGK3, SMAD2, SMAD3, SMAD4, SOD2, SOS1, SOS2, STAT3, STK11, STK4, TGFB1, TGFB2, TGFB3, TGFBR1, TGFBR2, TNFSF10, TPTEP2-CSNK1E

- L-glutamic acid activates (+) GRM1 HOMER3; GRM1 AGAP2
- GRM1 AGAP2 activates (+) PIK3R5
- GRM1 HOMER3 (any of GRM1, HOMER3, HOMER2, HOMER1) activates (+) PIK3R5
- MAPK8 (any of MAPK8, MAPK9, MAPK10) activates (+) FOXO6
- STK4 activates (+) FOXO6
- EGF activates (+) EGFR
- EGFR activates (+) GRB2
- GRB2 activates (+) SOS1
- SOS1 (any of SOS1, SOS2) activates (+) HRAS
- HRAS (any of HRAS, KRAS, NRAS) activates (+) ARAF
- ARAF (any of ARAF, RAF1, BRAF) activates (+) MAP2K1
- MAP2K1 (any of MAP2K1, MAP2K2) activates (+) MAPK1
- MAPK1 (any of MAPK1, MAPK3) inhibits (-) FOXO6
- IGF1 activates (+) IGF1R
- IGF1R activates (+) IRS1
- CDK2 inhibits (-) FOXO6
- INS activates (+) INSR
- INSR activates (+) IRS1
- IRS1 (any of IRS1, IRS4, IRS2) activates (+) PIK3R5
- PIK3R5 (any of PIK3R5, PIK3CA, PIK3CB, PIK3CD, PIK3CG, PIK3R1, PIK3R2, PIK3R3) activates (+) 1-phosphatidyl-1D-myo-inositol 3,4,5-trisphosphate
- 1-phosphatidyl-1D-myo-inositol 3,4,5-trisphosphate activates (+) PDPK1
- PDPK1 activates (+) CHUK; AKT3; C8orf44-SGK3
- C8orf44-SGK3 (any of C8orf44-SGK3, SGK2, SGK3, SGK1) inhibits (-) FOXO6
- AKT3 (any of AKT3, AKT1, AKT2) activates (+) CHUK
- AKT3 (any of AKT3, AKT1, AKT2) inhibits (-) FOXO6
- CHUK (any of CHUK, IKBKB) inhibits (-) FOXO6
- CSNK1E (any of TPTEP2-CSNK1E, CSNK1E) activates (+) FOXO6
- SMAD4 activates (+) SMAD2
- IL6 activates (+) STAT3
- IL10 activates (+) STAT3
- STAT3 activates (+) FOXO6
- NLK inhibits (-) FOXO6
- MAPK14 (any of MAPK14, MAPK11, MAPK13, MAPK12) activates (+) FOXO6
- SETD7 inhibits (-) FOXO6
- PRMT1 activates (+) FOXO6
- ADP activates (+) STK11
- adenosine 5'-monophosphate activates (+) STK11
- STK11 activates (+) PRKAG2; FOXO6
- PRKAG2 (any of PRKAG2, PRKAG3, PRKAA1, PRKAA2, PRKAB1, PRKAB2, PRKAG1) activates (+) FOXO6
- FOXO6 (any of FOXO6, FOXO1, FOXO3, FOXO4) activates (+) FOXO6
- FOXO6 (any of FOXO6, FOXO1, FOXO3, FOXO4) activates (+) PCK1; G6PC; CCNB3; CCND1; CDKN2B; CDKN2D; CDKN1A; CDKN1B; RBL2; PLK4; GADD45G; FASLG; BCL2L11; TNFSF10; BCL6; CAT; SOD2; ATM; IL7R; KLF2; S1PR1; RAG1; BNIP3; GABARAP; ATG12; FBXO32; CCNG2
- CCNG2 activates (+) Cell cycle
- FBXO32 (any of FBXO32, FBXO25) activates (+) Ubl conjugation pathway
- ATG12 activates (+) Autophagy
- GABARAP (any of GABARAP, GABARAPL2, GABARAPL1) activates (+) Autophagy
- BNIP3 activates (+) Apoptosis
- RAG1 (any of RAG1, RAG2) activates (+) DNA recombination
- S1PR1 (any of S1PR1, S1PR4) activates (+) Angiogenesis
- KLF2 activates (+) Transcription regulation
- BCL6 activates (+) Inflammatory response
- ATM activates (+) Cell cycle
- GADD45G (any of GADD45G, GADD45A, GADD45B) activates (+) Apoptosis / Cell cycle
- CAT activates (+) Detoxification
- BCL2L11 activates (+) Apoptosis
- FASLG activates (+) Apoptosis
- PLK4 (any of PLK4, PLK2, PLK3, PLK1) activates (+) Cell cycle
- RBL2 activates (+) Cell cycle
- CDKN1B activates (+) Cell cycle
- CDKN1A activates (+) Cell cycle
- CDKN2D activates (+) Cell cycle
- CDKN2B activates (+) Cell cycle
- CCND1 (any of CCND1, CCND2) activates (+) Cell cycle
- CCNB3 (any of CCNB3, CCNB1, CCNB2) activates (+) Cell cycle
- G6PC (any of G6PC1, G6PC2, G6PC3) activates (+) Gluconeogenesis
- PCK1 (any of PCK1, PCK2) activates (+) Gluconeogenesis
- TGFB1 (any of TGFB1, TGFB2, TGFB3) activates (+) TGFBR1
- TGFBR1 (any of TGFBR1, TGFBR2) activates (+) SMAD2
- SMAD2 (any of SMAD2, SMAD3) activates (+) Transcription regulation